5-hydroxybenzimidazole synthase
Rhea reaction RHEA:53504

Enzyme classification: EC 4.1.99.23, 5-hydroxybenzimidazole synthase
Equation: 5-amino-1-(5-phospho-beta-D-ribosyl)imidazole + AH2 + S-adenosyl-L-methionine = 5-hydroxybenzimidazole + 5'-deoxyadenosine + formate + L-methionine + A + NH4(+) + phosphate + 2 H(+)
Left side:
- 5-amino-1-(5-phospho-beta-D-ribosyl)imidazole [5-amino-1-(5-phosphonato-β-D-ribosyl)imidazol-3-ium]: CHEBI:137981; formula C8H13N3O7P, charge -1; SMILES Nc1c[nH+]cn1[C@@H]1O[C@H](COP(=O)([O-])[O-])[C@@H](O)[C@H]1O
- AH2 [hydrogen donor]: CHEBI:17499; formula H2R, charge 0; SMILES [H]*[H]
- S-adenosyl-L-methionine [S-adenosyl-L-methionine zwitterion]: CHEBI:59789; formula C15H23N6O5S, charge 1; SMILES C[S+](CC[C@H]([NH3+])C(=O)[O-])C[C@H]1O[C@@H](n2cnc3c(N)ncnc32)[C@H](O)[C@@H]1O
Right side:
- 5-hydroxybenzimidazole: CHEBI:137404; formula C7H6N2O, charge 0; SMILES Oc1ccc2[nH]cnc2c1
- 5'-deoxyadenosine: CHEBI:17319; formula C10H13N5O3, charge 0; SMILES C[C@H]1O[C@@H](n2cnc3c(N)ncnc32)[C@H](O)[C@@H]1O
- formate: CHEBI:15740; formula CHO2, charge -1; SMILES O=C[O-]
- L-methionine [L-methionine zwitterion]: CHEBI:57844; formula C5H11NO2S, charge 0; SMILES CSCC[C@H]([NH3+])C(=O)[O-]
- A [hydrogen acceptor]: CHEBI:13193; formula R, charge 0; SMILES *
- NH4(+) [ammonium]: CHEBI:28938; formula H4N, charge 1; SMILES [NH4+]
- phosphate [hydrogenphosphate]: CHEBI:43474; formula HO4P, charge -2; SMILES O=P([O-])([O-])O
- 2 x H(+) [hydron]: CHEBI:15378; formula H, charge 1; SMILES [H+]
Reaction SMILES (left to right): NC1=C[NH+]=CN1[C@@H]1O[C@H](COP(=O)([O-])[O-])[C@@H](O)[C@H]1O.[H]*[H].C[S+](CC[C@H]([NH3+])C(=O)[O-])C[C@H]1O[C@@H](N2C=NC3=C2N=CN=C3N)[C@H](O)[C@@H]1O>>OC1=CC2=C(C=C1)NC=N2.C[C@H]1O[C@@H](N2C=NC3=C(N)N=CN=C32)[C@H](O)[C@@H]1O.[H]C(=O)[O-].CSCC[C@H]([NH3+])C(=O)[O-].*.[H][N+]([H])([H])[H].O=P([O-])([O-])O.[H+].[H+]
Status: approved, chemically balanced.
Cross-references: MetaCyc RXN-17122; KEGG R11919

Enzymes curated in Swiss-Prot (8 proteins, 6 organisms):
- Desulfuromonas acetoxidans (strain DSM 684 / 11070): bzaF, 5-hydroxybenzimidazole synthase (Q1JZW3; experimental; PMID:26237670)
- Geobacter sulfurreducens (strain ATCC 51573 / DSM 12127 / PCA): bzaF, 5-hydroxybenzimidazole synthase (P61425; experimental; PMID:26246619)
- Desulforapulum autotrophicum (strain ATCC 43914 / DSM 3382 / VKM B-1955 / HRM2) (Desulfobacterium autotrophicum): bzaF, 5-hydroxybenzimidazole synthase (C0QJ00; by similarity)
- Eubacterium limosum: bzaA, 5-hydroxybenzimidazole synthase BzaA (A0A0K1TPY7; curator inference; PMID:26246619); bzaB, 5-hydroxybenzimidazole synthase BzaB (A0A0K1TQ05; curator inference; PMID:26246619)
- Geobacter metallireducens (strain ATCC 53774 / DSM 7210 / GS-15): bzaF, 5-hydroxybenzimidazole synthase (Q39YG0; by similarity)
- Moorella thermoacetica (strain ATCC 39073 / JCM 9320): bzaA, 5-hydroxybenzimidazole synthase BzaA (Q2RHR4; by similarity); bzaB, 5-hydroxybenzimidazole synthase BzaB (Q2RHR5; by similarity)

Literature: PMID:26237670, PMID:26246619
